1,7-phenanthroline
organism not stated, Comparative Toxicogenomics Database, MeSH C053486

1,7-phenanthroline results in decreased activity of protein:
- NR3C1 (PMID 2157617)
